Ligand: SEMA3A
Organism: Homo sapiens
Protein name: Semaphorin-3A

Receptors in cell-cell communication lists:
NRP1 (Neuropilin-1): listed by Baccin 2019 (via LIANA), CellPhoneDB (via LIANA), CellPhoneDB v5, CellTalkDB, ConnectomeDB2025, EMBRACE (via LIANA), HPMR (via LIANA), ICELLNET (via LIANA), ICELLNET v2, LRdb, NicheNet v1, NicheNet v2, OmniPath ligrecextra, Ramilowski 2015, Raredon 2019, connectomeDB2020, iTALK; Signaling by Semaphorin; ligand-receptor; Semaphorin; secreted ligand; inferred from the human pair; literature supported; stimulation; Semaphorins; PMID 29067024, 10520994, 10934324, 15721238, 9331348, 25335892, 10498602, 15121181, 10196546, 15814794
PLXNA1 (Plexin-A1): listed by Baccin 2019 (via LIANA), CellTalkDB, ConnectomeDB2025, EMBRACE (via LIANA), HPMR (via LIANA), LRdb, NicheNet v1, NicheNet v2, OmniPath ligrecextra, Ramilowski 2015, Raredon 2019, connectomeDB2020, iTALK; secreted ligand; inferred from the human pair; literature supported; stimulation; Semaphorins; PMID 10520994, 11239433, 25335892, 15121181
PLXNA4 (Plexin-A4): listed by Baccin 2019 (via LIANA), CellTalkDB, ConnectomeDB2025, EMBRACE (via LIANA), HPMR (via LIANA), LRdb, NicheNet v1, NicheNet v2, OmniPath ligrecextra, Ramilowski 2015, Raredon 2019, connectomeDB2020, iTALK; secreted ligand; literature supported; stimulation; Semaphorins; PMID 15721238, 19020035, 25335892, 26633812, 33503438, 15814794
NRP2 (Neuropilin-2): listed by Baccin 2019 (via LIANA), CellTalkDB, Cellinker (via LIANA), ConnectomeDB2025, EMBRACE (via LIANA), LIANA consensus, LRdb, NicheNet v2, OmniPath ligrecextra, Ramilowski 2015, connectomeDB2020, iTALK; secreted ligand; inferred from the human pair; literature supported; PMID 21059704, 26633812
PLXNA2 (Plexin-A2): listed by Baccin 2019 (via LIANA), CellTalkDB, ConnectomeDB2025, EMBRACE (via LIANA), LRdb, NicheNet v1, NicheNet v2, OmniPath ligrecextra, Ramilowski 2015, Raredon 2019, connectomeDB2020, iTALK; secreted ligand; inferred from the human pair; literature supported; stimulation; Semaphorins; PMID 10934324, 11239433, 23104057, 10679438
NRP1+PLXNA1: listed by CellChatDB (via LIANA), CellChatDB v2, CellPhoneDB (via LIANA), CellPhoneDB v5, Cellinker (via LIANA), ICELLNET (via LIANA), ICELLNET v2, LIANA consensus, OmniPath ligrecextra; SEMA3 signalling; secreted signaling; Signaling by Semaphorin; ligand-receptor; Semaphorin; PMID 27533782, 22325954, 22723296, 10520994
NRP1+PLXNA2: listed by CellChatDB (via LIANA), CellChatDB v2, CellPhoneDB (via LIANA), CellPhoneDB v5, Cellinker (via LIANA), ICELLNET (via LIANA), ICELLNET v2, LIANA consensus, OmniPath ligrecextra; SEMA3 signalling; secreted signaling; Signaling by Semaphorin; ligand-receptor; Semaphorin; PMID 27533782, 22325954, 23104057, 10934324
NRP1+PLXNA3: listed by CellChatDB (via LIANA), CellChatDB v2, CellPhoneDB (via LIANA), CellPhoneDB v5, Cellinker (via LIANA), ICELLNET (via LIANA), ICELLNET v2, LIANA consensus, OmniPath ligrecextra; SEMA3 signalling; secreted signaling; Signaling by Semaphorin; ligand-receptor; Semaphorin; PMID 27533782, 22325954, 20026901
NRP1+PLXNA4: listed by CellChatDB (via LIANA), CellChatDB v2, CellPhoneDB (via LIANA), CellPhoneDB v5, Cellinker (via LIANA), ICELLNET (via LIANA), ICELLNET v2, LIANA consensus, OmniPath ligrecextra; SEMA3 signalling; secreted signaling; Signaling by Semaphorin; ligand-receptor; Semaphorin; PMID 27533782, 22325954, 20026901, 19887479, 26633812, 10934324, 10520994, 21059704, 15721238
PLXNA3 (Plexin-A3): listed by CellTalkDB, ConnectomeDB2025, EMBRACE (via LIANA), LRdb, NicheNet v1, NicheNet v2, OmniPath ligrecextra, Ramilowski 2015, iTALK; inferred from the human pair; putative; predicted; PMID 32196115, 19020035
CNTN2 (Contactin-2): listed by ConnectomeDB2025; inferred from the human pair; PMID 26633812
L1CAM (Neural cell adhesion molecule L1): listed by ConnectomeDB2025; inferred from the human pair; PMID 15121181
NPR1 (Atrial natriuretic peptide receptor 1): listed by NicheNet v1; predicted
NRP1+PLXNA1+PLXNA4: listed by ICELLNET v2; Semaphorin; PMID 21832283